Type: protein
Organism: Homo sapiens

Targets:
- [this protein] up-regulates the activity of MEOX1 by binding. PMID 11423130
- [this protein] up-regulates the activity of MEOX2 by binding. PMID 11423130

Regulator: PAX1
Identifier: P15863
Protein name: Paired box protein Pax-1